Pathway: LPS lipid A biosynthesis
Organism: Bacteroides thetaiotaomicron (strain ATCC 29148 / DSM 2079 / JCM 5827 / CCUG 10774 / NCTC 10582 / VPI-5482 / E50)

Class: Bacterial outer membrane biogenesis

Member: UDP-3-O-acylglucosamine N-acyltransferase, gene lpxD (BT_4207), UniProt Q8A014, EC 2.3.1.191
  a UDP-3-O-[(3R)-3-hydroxyacyl]-alpha-D-glucosamine + a (3R)-hydroxyacyl-[ACP] = a UDP-2-N,3-O-bis[(3R)-3-hydroxyacyl]-alpha-D-glucosamine + holo-[ACP] + H(+) [RHEA:53836]
  Evidence for the pathway: by sequence model
Member: Lipid A 4'-phosphatase, gene lpxF (BT_1854), UniProt Q8A6M3, EC 3.1.-.-
  Location: Cell inner membrane; Multi-pass membrane protein
  Function: Probably removes the 4'-phosphate group from lipid A. Removal of this phosphate group confers resistance to cationic antimicrobial peptides (CAMPs), inflammation-associated peptides produced by the human host. This LPS modification helps maintain the stability of this commensal bacterium in gut microbiota.
  Evidence for the pathway: curator inference
